Niacinamide
Drosophila melanogaster, Comparative Toxicogenomics Database, MeSH D009536

Niacinamide results in increased expression of mRNA:
- lncRNA:Hsromega (PMID 9364937)
